Organism: Bos taurus
Type: enzyme
EC: 5.2.1.8
General function: Posttranslational modification, protein turnover, chaperones
Specific function: PPIases accelerate the folding of proteins during protein synthesis.

Associated metabolites
Calcium

Protein: FK506-binding protein 10 (gene FKBP10, UniProt Q2HJ89, BMDBP01313)